The proposed regulatory pathway of BRP-39 in allergic inflammation and tissue remodeling
Role of breast regression protein-39/YKL-40 in asthma and allergic responses. Chun Geun Lee, et al. Allergy Asthma Immunol Res. 2010 Jan;2(1):20-27. PMC2831605, F1

The proposed regulatory pathway of BRP-39 in allergic inflammation and tissue remodeling. Macrophages and epithelial cells are the primary cells expressing BRP-39 in the lung after allergen sensitization and challenge. BRP-39 increases the dendritic cell numbers in the lung and further activates and leads to enhanced Th2 polarization. BRP-39 also increases Th2 cells by reduction of T cell apoptosis or increase of cell survival. TGF-β or other growth factors produced by Th2 cytokine stimulation leads to airway or alveolar remodeling. BRP-39 and Th2 cytokines such as IL-13 or IL-4 further contribute to the production of BRP-39 via regulation of cell death responses or alternative macrophage activation.

Text mining of the figure suggests these Homo sapiens genes: TGFB3, TGFB2, IL9, IL5, TGFB1, IL4, IL13
